MNXR167709: reaction in the MetaNetX namespace

Reaction: NADH + 2 H(+) + (5Z,8Z,11Z,14Z)-eicosatetraenedioate = 20-oxo-(5Z,8Z,11Z,14Z)-eicosatetraenoate + NAD(+) + H2O
Mass and charge balanced.
Compounds:
- NADH (MNXM10; chebi:57945), C21H27N7O14P2, charge -2, SMILES NC(=O)C1=CN([C@@H]2O[C@H](COP(=O)([O-])OP(=O)([O-])OC[C@H]3O[C@@H](N4C=NC5=C4N=CN=C5N)[C@H](O)[C@@H]3O)[C@@H](O)[C@H]2O)C=CC1
- H(+) (MNXM1; mnx:PROTON), H, charge 1, SMILES [H+]
- (5Z,8Z,11Z,14Z)-eicosatetraenedioate (MNXM23130; chebi:76647), C20H28O4, charge -2, SMILES O=C([O-])CCC/C=C\C/C=C\C/C=C\C/C=C\CCCCC(=O)[O-]
- 20-oxo-(5Z,8Z,11Z,14Z)-eicosatetraenoate (MNXM145653; chebi:76645), C20H29O3, charge -1, SMILES O=CCCCC/C=C\C/C=C\C/C=C\C/C=C\CCCC(=O)[O-]
- NAD(+) (MNXM8; chebi:57540), C21H26N7O14P2, charge -1, SMILES NC(=O)C1=CC=C[N+]([C@@H]2O[C@H](COP(=O)([O-])OP(=O)([O-])OC[C@H]3O[C@@H](N4C=NC5=C4N=CN=C5N)[C@H](O)[C@@H]3O)[C@@H](O)[C@H]2O)=C1
- H2O (WATER; mnx:WATER), H2O, charge 0, SMILES [H]O[H]

The same reaction in each source database:
- Rhea 39803: 20-oxo-(5Z,8Z,11Z,14Z)-eicosatetraenoate + NAD(+) + H2O = (5Z,8Z,11Z,14Z)-eicosatetraenedioate + NADH + 2 H(+)
